E2F4 (Homo sapiens): relations recorded in PhosphoSitePlus

E2F4 has its phosphorylation controlled by MAPK3 [PMID 21498570, 23919615, 24275569, 27251275].